Hippo kinase LATS1-dependent regulation of IFN-I in cytosolic nucleic acid sensing PRR signaling pathways
Cytosolic nucleic acid sensing triggers type I interferon activation via the Hippo kinase LATS1. Tim Nass, et al. J Biol Chem. 2026 Mar;302(3). PMC12927312, F7

Model of Hippo kinase LATS1-dependent regulation of IFN-I in cytosolic nucleic acid sensing PRR signaling pathways. Under basal conditions, YAP operates as a steady-state negative regulator of TBK1-IRF3 signaling in part by associating with TBK1. Upon the detection of RNA or DNA virus genomes by distinct cytosolic PRRs, the Hippo kinase LATS1 undergoes phosphorylation to trigger the phospho-inhibition of YAP, abrogating its ability to antagonize TBK1. Activated LATS1 further associates with TBK1 and licenses TBK1 dependent signaling to IRF3, resulting in the subsequent induction of IFN-I. Figure created with BioRender

Possible Homo sapiens genes, matched automatically to the figure's text: TBK1, IRF3, LATS1
Possible Mus musculus genes, matched automatically to the figure's text: Tbk1, Irf3, Lats1
